MNXR97265: Digalactosyldiacylglycerol synthase (n-C16 0)

Reaction: UDP + Digalactosyl-diacylglycerol(n-C16) = UDP-alpha-D-galactose + 1,2-Diacyl-3-beta-D-galactosyl-sn-glycerol (n-C16)
Not balanced or not checked.
Compounds:
- UDP (MNXM1102128; chebi:58223), C9H11N2O12P2, charge -3, SMILES O=C1C=CN([C@@H]2O[C@H](COP(=O)([O-])OP(=O)([O-])[O-])[C@@H](O)[C@H]2O)C(=O)N1
- Digalactosyl-diacylglycerol(n-C16) (MNXM147088; biggM:dgdg160)
- UDP-alpha-D-galactose (MNXM1104754; chebi:66914), C15H22N2O17P2, charge -2, SMILES O=C1C=CN([C@@H]2O[C@H](COP(=O)([O-])OP(=O)([O-])O[C@H]3O[C@H](CO)[C@H](O)[C@H](O)[C@H]3O)[C@@H](O)[C@H]2O)C(=O)N1
- 1,2-Diacyl-3-beta-D-galactosyl-sn-glycerol (n-C16) (MNXM146470; biggM:mgdg160)

The same reaction in each source database:
- BiGG DGDG160 (Digalactosyldiacylglycerol synthase (n-C16 0)): UDP C9H11N2O12P2 + Digalactosyl-diacylglycerol(n-C16) = UDPgalactose + 1,2-Diacyl-3-beta-D-galactosyl-sn-glycerol (n-C16)
- BiGG DGDGS_PALM_PALM_c (UDP-galactose-dependent DGDG synthase(16:0/16:0)): H+ + UDP C9H11N2O12P2 + Digalactosyl-diacylglycerol(n-C16) = UDPgalactose + 1,2-Diacyl-3-beta-D-galactosyl-sn-glycerol (n-C16)
